RNA polymerase II core complex
Homo sapiens, CORUM

Functions: DNA binding; nucleus; DNA-templated transcription
Cell line: HeLa cells
Purification: affinity chromatography technology
Reference: PMID 9852112

Subunits (12):
- POLR2A (RNA polymerase II subunit A): DNA-directed RNA polymerase II subunit RPB1
- POLR2B (RNA polymerase II subunit B): DNA-directed RNA polymerase II subunit RPB2
- POLR2C (RNA polymerase II subunit C): DNA-directed RNA polymerase II subunit RPB3
- POLR2D (RNA polymerase II subunit D): DNA-directed RNA polymerase II subunit RPB4
- POLR2E (RNA polymerase II, I and III subunit E): DNA-directed RNA polymerases I, II, and III subunit RPABC1
- POLR2F (RNA polymerase II, I and III subunit F): DNA-directed RNA polymerases I, II, and III subunit RPABC2
- POLR2G (RNA polymerase II subunit G): DNA-directed RNA polymerase II subunit RPB7
- POLR2H (RNA polymerase II, I and III subunit H): DNA-directed RNA polymerases I, II, and III subunit RPABC3
- POLR2I (RNA polymerase II subunit I): DNA-directed RNA polymerase II subunit RPB9
- POLR2J (RNA polymerase II subunit J): DNA-directed RNA polymerase II subunit RPB11-a
- POLR2K (RNA polymerase II, I and III subunit K): DNA-directed RNA polymerases I, II, and III subunit RPABC4
- POLR2L (RNA polymerase II, I and III subunit L): DNA-directed RNA polymerases I, II, and III subunit RPABC5
